Regulation of hepatic S-adenosylmethionine homeostasis
Biomarkers and subtypes of deranged lipid metabolism in non-alcoholic fatty liver disease. José M Mato, et al. World J Gastroenterol. 2019 Jun 28;25(24):3009-3020. PMC6603806, F2

Regulation of hepatic S-adenosylmethionine homeostasis. Hepatic S-adenosylmethionine (SAMe) content is regulated by the concerted activity of methionine adenosyltransferase (MAT) and glycine N-methyltransferase (GNMT). Methionine is mainly metabolized by the liver where is converted to SAMe by the enzyme MAT using ATP as co-substrate. SAMe, the main cellular methyl donor, is converted to S-adenosylhomocysteine (SAH) by a legion of methyltransferases (MTs) that catalyze the methylation of multiple substrates (DNA, proteins, phospholipids, small molecules, toxic and waist products). Excess SAMe is catabolized by GNMT, the most abundant hepatic MT, to prevent undesirable methylations. The GNMT-sarcosine dehydrogenase (SDH) pathway recycles the excess of methyl groups via generation of methylene-tetrahydrofolate (CH2-THF) and the methylation of homocysteine to regenerate methionine (not shown) to maintain SAMe homeostasis. SAH is converted to homocysteine, a metabolic crossroad that can be used for the regeneration of methionine (not shown) or the synthesis of glutathione depending on whether the concentration of SAMe is low or high, respectively. SAMe is an allosteric activator of GNMT and an inhibitor of the re-synthesis of methionine via the CH2-THF pathway (broken lines). CH2-THF: 5,10-methylene-tetrahydrofolate; Gly: Glycine; GNMT: Glycine N-methyltransferase; MAT: Methionine adenosyltransferase; Me-Gly: Methylglycine (sarcosine); Me-R: Methylated product; MTs: Methyltransferases; MTHF: 5-methyltetrahydrofolate; R: Methylation substrate; SAH: S-adenosylhomocysteine; SAMe: S-adenosylmethionine; SDH: Sarcosine dehydrogenase; THF: Tetrahydrofolate.
